Reaction: a type I secretion system substrate [side 1] + H(+) [side 2] + ADP [side 2] + phosphate [side 2] = a type I secretion system substrate [side 2] + ATP [side 2] + H2O [side 2]
Mass and charge balanced. Transport between compartments.
Compounds:
- a type I secretion system substrate (MNXM1566659; metacycM:a-type-I-effector-protein)
- H(+) (MNXM1; mnx:PROTON), H, charge 1, SMILES [H+]
- ADP (MNXM40333; chebi:456216), C10H12N5O10P2, charge -3, SMILES NC1=NC=NC2=C1N=CN2[C@@H]1O[C@H](COP(=O)([O-])OP(=O)([O-])[O-])[C@@H](O)[C@H]1O
- phosphate (MNXM9; chebi:43474), HO4P, charge -2, SMILES [H]OP(=O)([O-])[O-]
- ATP (MNXM3; chebi:30616), C10H12N5O13P3, charge -4, SMILES NC1=NC=NC2=C1N=CN2[C@@H]1O[C@H](COP(=O)([O-])OP(=O)([O-])OP(=O)([O-])[O-])[C@@H](O)[C@H]1O
- H2O (WATER; mnx:WATER), H2O, charge 0, SMILES [H]O[H]

The same reaction in each source database:
- MetaCyc: a type I secretion system substrate [inside] + ATP [inside] + H2O [inside] = a type I secretion system substrate [outside] + ADP [inside] + phosphate [inside] + H+ [inside]

Names: protein-secreting ATPase
EC numbers: 7.4.2.8 (protein-secreting ATPase)
Source identifiers: MetaCyc TRANS-RXN2G6Z-72
MetaNetX MNXR200743
